Pathway figure: Schematic overview of the SCRaMbLE-in toolkit for metabolic engineering
Paper: Rapid pathway prototyping and engineering using in vitro and in vivo synthetic genome SCRaMbLE-in methods. Wei Liu, et al. Nat Commun. 2018;9:1936. PMC5964202, F1

Caption: Schematic overview of the SCRaMbLE-in toolkit for metabolic engineering. Once designed, the synthetic pathway of interest will be rapidly prototyped in vitro. The pathway is pre-assembled in such a way that all genes are assembled with respective regulatory elements, except that one key gene is left “promoter-less”, having a recombination site upstream. Three recombination systems, Cre-loxP, VCre-Vlox, and Dre-rox, were developed to integrate a range of promoters upstream to the key gene in the pathway. The assembled library is transformed into yeast and potentially productive pathways are selected and integrated in vivo in the next step. The selected productive pathways are flanked with a pair of loxPsym sites and can subsequently be integrated into the synthetic chromosomes through SCRaMbLE, and simultaneously the synthetic yeast chassis undergoes whole-genome rearrangement to result in strain optimization. The successful integrated strains will be profiled with mass spectrometry analysis and next-generation sequencing
